An enzyme

[Reaction]
L-serine + indole = L-tryptophan + H2O

[Reactions in KEGG]
L-Serine + Indole <=> L-Tryptophan + H2O (R00674)

[Substrates]
L-serine; indole

[Products]
L-tryptophan; H2O

This enzyme is tryptophan synthase (indole-salvaging).
EC 4.2.1.122
Class: Lyases > Carbon-oxygen lyases > Hydro-lyases
Systematic name: L-serine hydro-lyase [adding indole, L-tryptophan-forming]
Also called: tryptophan synthase beta2

[Comment]
Most mesophilic bacteria have a multimeric tryptophan synthase complex (EC 4.2.1.20) that forms L-tryptophan from L-serine and 1-C-(indol-3-yl)glycerol 3-phosphate via an indole intermediate. This intermediate, which is formed by the alpha subunits, is transferred in an internal tunnel to the beta units, which convert it to tryptophan. In thermophilic organisms the high temperature enhances diffusion and causes the loss of indole. This enzyme, which does not combine with the alpha unit to form a complex, salvages the lost indole back to L-tryptophan. It has a much lower Km for indole than the beta subunit of EC 4.2.1.20.

[History]
EC 4.2.1.122 created 2011

[References]
Hettwer S and Sterner R. A novel tryptophan synthase beta-subunit from the hyperthermophile Thermotoga maritima. Quaternary structure, steady-state kinetics, and putative physiological role. J Biol Chem 277:8194-201 (2002) PMID:11756459
